clcn2c (ZFIN:ZDB-GENE-050506-73)
GO-CAM causal activity model. Organism: Danio rerio.

Annotated activities:
- clcn2c acts causally upstream of or within chloride ion homeostasis [mutant phenotype: PMID 26327813]
Other statements:
- clcn2c (located in cell junction) [physical interaction: PMID 25236920]